Adh1 (MGI:MGI:87921)
Organism: Mus musculus
Type: Gene Ontology causal activity model

Annotated activities:
- Adh1 has alcohol dehydrogenase (NAD+) activity [author statement supported by traceable reference: PMID 12027900]
- Adh1 has alcohol dehydrogenase (NAD+) activity; occurs in liver [direct assay: PMID 518534]
- Adh1 acts causally upstream of or within retinoic acid metabolic process (occurs in liver) [mutant phenotype: PMID 15193143]
- Adh1 acts causally upstream of or within behavioral response to ethanol [mutant phenotype: PMID 10358022]
- Adh1 acts causally upstream of or within ethanol catabolic process [mutant phenotype: PMID 10358022]
- Adh1 acts causally upstream of or within response to steroid hormone [direct assay: PMID 8119157]
- Adh1 acts causally upstream of or within retinol metabolic process [mutant phenotype: PMID 10358022]
- Adh1 acts causally upstream of or within response to testosterone [direct assay: PMID 8973327]
- Adh1 acts causally upstream of or within response to retinoic acid [direct assay: PMID 7748347]
- Adh1 acts causally upstream of or within ethanol catabolic process (occurs in liver) [direct assay: PMID 518534]
- Adh1 acts causally upstream of or within retinoid metabolic process [mutant phenotype: PMID 12027900]
- Adh1 acts causally upstream of or within retinol metabolic process (occurs in liver) [mutant phenotype: PMID 15193143]
- Adh1 acts causally upstream of or within retinoic acid metabolic process [mutant phenotype: PMID 12851412]
Other statements:
- Adh1 (located in intracellular anatomical structure (part of Leydig cell; part of epidermis)) [direct assay: PMID 9002638]
- Adh1 (located in intracellular anatomical structure (part of Leydig cell; part of testis)) [direct assay: PMID 9002638]
- Adh1 (located in intracellular anatomical structure (part of epidermis; part of Sertoli cell)) [direct assay: PMID 9002638]
- Adh1 (located in intracellular anatomical structure (part of testis; part of Sertoli cell)) [direct assay: PMID 9002638]
- alcohol dehydrogenase (NAD+) activity